MNXR94902: 3-hydroxypropionate dehydrogenase

Reaction: NADH (MNXM10) + 3-oxopropanoate (MNXM1368841) + H(+) (MNXM1) = 3-hydroxypropanoate (MNXM872) + NAD(+) (MNXM8)
Mass and charge balanced.
EC numbers: 1.1.1.59 (3-hydroxypropionate dehydrogenase)

The same reaction in each source database:
- BiGG 3HPPD (3-hydroxypropionate dehydrogenase): H+ + Malonate semialdehyde + Nicotinamide adenine dinucleotide - reduced = 3-Hydroxypropanoate + Nicotinamide adenine dinucleotide
- BiGG r0365 (3-hydroxypropanoate:NAD+ oxidoreductase beta-Alanine metabolism / Propanoate metabolism): H+ + Nicotinamide adenine dinucleotide - reduced + Malonate semialdehyde = Nicotinamide adenine dinucleotide + 3-Hydroxypropanoate
- KEGG R01608 (3-hydroxypropanoate:NAD+ oxidoreductase): 3-Hydroxypropanoate + NAD+ <=> 3-Oxopropanoate + NADH + H+
- MetaCyc 3-HYDROXYPROPIONATE-DEHYDROGENASE-RXN: 3-hydroxypropanoate + NAD+ <=> 3-oxopropanoate + NADH + H+
- Rhea 13357: 3-hydroxypropanoate + NAD(+) = 3-oxopropanoate + NADH + H(+)
- SABIO-RK 1753: NAD+ + 3-Hydroxypropanoate = NADH + H+ + 3-Oxopropanoate
- ModelSEED rxn01174 (3-hydroxypropanoate:NAD+ oxidoreductase; 3-hydroxypropionate dehydrogenase; R01608): NAD + Hydracrylic acid = NADH + H+ + 3-Oxopropanoate
- ModelSEED rxn33536 (3-hydroxypropionate dehydrogenase; 3-hydroxypropanoate:NAD+ oxidoreductase; rxn95_m): NAD + Hydracrylic acid = NADH + H+ + 3-Oxopropanoate
- ModelSEED rxn33540 (3-hydroxypropionate dehydrogenase; 3-hydroxypropanoate:NAD+ oxidoreductase; rxn95_x): NAD + Hydracrylic acid = NADH + H+ + 3-Oxopropanoate
- VMH 3HPPD: Nicotinamide adenine dinucleotide + 3-hydroxypropionate => h + Nicotinamide adenine dinucleotide - reduced + 3-oxopropanoate
- VMH r0365: Nicotinamide adenine dinucleotide + 3-hydroxypropionate => h + Nicotinamide adenine dinucleotide - reduced + 3-oxopropanoate
